MNXR183204: reaction in the MetaNetX namespace

Reaction: UDP-N-acetyl-alpha-D-galactosamine + (GlcNAc)4(Man)3 = UDP + (GalNAc)1(GlcNAc)4(Man)3
Not balanced or not checked.

The same reaction in each source database:
- ModelSEED rxn39831: UDP-N-acetyl-D-galactosamine + (GlcNAc)4(Man)3 = UDP + (GalNAc)1(GlcNAc)4(Man)3
